# Malic enzyme (gene ME1, UniProt B8Y898, BMDBP02568)

Organism: Bos taurus
Type: enzyme
General function: Energy production and conversion

## Associated metabolites
NADH